# D-arabinose dehydrogenase [NAD(P)+] heavy chain (ARA1, YBR149W, UniProt P38115); also called AKR3C

Organism: Saccharomyces cerevisiae S288C
EC: 1.1.1.117
Location: Cytoplasm
General function: Involved in oxidoreductase activity
Specific function: Catalyzes the oxidation of D-arabinose, L-xylose, L- fucose and L-galactose in the presence of NADP+

## Reactions
NADP + D-Arabinose => D-arabinono-1,4-lactone + NADPH + hydron

## Metabolites
D-arabinono-1,4-lactone; NADPH; NADP; D-Arabinose; hydron

## Gene Ontology
Function: catalytic activity; oxidoreductase activity
Process: metabolic process; oxidation reduction

## References
PMID 2005616, PMID 7813418, PMID 9920381, PMID 14562106, PMID 17330950, PMID 18407956